Relations of Homo sapiens OR51F1 in Comparative Toxicogenomics Database, through Pathway Commons
This database curates links between chemicals and genes. Its gene-to-gene pairs are inferred by rule, often only because both genes are linked to the same chemical, so the cited papers may not show a direct effect.

OR51F1 is affected by CGP 52608 [PMID 28238834]; butanal [PMID 26079696].
OR51F1 is in a complex with RORA.